Reaction: ACYL-COA + PD01520 = MONOMER-51
Not balanced or not checked.
Compounds:
- ACYL-COA (MNXM491059; seedM:cpd22234), C22H31N7O17P3S*, charge -4, SMILES [*]C(=O)SCCNC(=O)CCNC(=O)[C@H](O)C(C)(C)COP(=O)([O-])OP(=O)([O-])OC[C@H]1O[C@@H](N2C=NC3=C(N)N=CN=C32)[C@H](O)[C@@H]1OP(=O)([O-])[O-]
- PD01520 (MNXM588838; seedM:cpd29466)
- MONOMER-51 (MNXM570838; seedM:cpd29342)

The same reaction in each source database:
- ModelSEED: ACYL-COA + PD01520 = MONOMER-51

Names: R134-RXN.c

Source identifiers: ModelSEED rxn28125
MetaNetX MNXR178194
